A KEGG ortholog group

## Diseases
- Deafness, X-linked (H01209)

## Functional classification
- KEGG Orthology (KO) > Brite Hierarchies > Protein families: signaling and cellular processes > Cilium and associated proteins
- Cilium and associated proteins > Primary cilia and associated proteins > Other primary cilia associated proteins

Name of this ortholog: G-protein coupled receptor-associated sorting protein 2
KEGG ortholog K26197
Symbol: GPRASP2

## Genes in model organisms
- Homo sapiens (human): ARMCX5-GPRASP2, GPRASP2
- Mus musculus (house mouse): Gprasp2
- Rattus norvegicus (rat): Gprasp2

## Cross-references
- GO: 0001664

## References
- Simonin F et al. Identification of a novel family of G protein-coupled receptor associated sorting proteins. J Neurochem 89:766-75 (2004) PMID:15086532
